# MFS transporter, DHA3 family, tetracycline resistance protein
KEGG ortholog K18214
Symbol: tetP_A, tet40

## Functional classification
  KEGG Orthology (KO) > Brite Hierarchies > Protein families: signaling and cellular processes > Transporters
  KEGG Orthology (KO) > Brite Hierarchies > Protein families: signaling and cellular processes > Antimicrobial resistance genes
  Transporters > Major facilitator superfamily (MFS) > Drug transporters > Drug:H+ antiporter-3 (12 spanner) (DHA3)
  Antimicrobial resistance genes > Gene variants > Tetracycline resistance genes > Transporters

## Cross-references
  TC: 2.A.1.21.6

## References
  Bannam TL et al. The Clostridium perfringens TetA(P) efflux protein contains a functional variant of the Motif A region found in major facilitator superfamily transport proteins. Microbiology 150:127-34 (2004) doi:10.1099/mic.0.26614-0
  Sloan J et al. The Clostridium perfringens Tet P determinant comprises two overlapping genes: tetA(P), which mediates active tetracycline efflux, and tetB(P), which is related to the ribosomal protection family of tetracycline-resistance determinants. Mol Microbiol 11:403-15 (1994) PMID:8170402
  Kazimierczak KA et al. A new tetracycline efflux gene, tet(40), is located in tandem with tet(O/32/O) in a human gut firmicute bacterium and in metagenomic library clones. Antimicrob Agents Chemother 52:4001-9 (2008) doi:10.1128/AAC.00308-08
